MNXR112848: R09424

Reaction: H(+) + 4-(methylnitrosamino)-1-(3-pyridyl)-1-butanol + O2 + NADPH = NADP(+) + 1-(Methylnitrosoamino)-4-(3-pyridinyl)-1,4-butanediol + H2O
Mass and charge balanced.
Compounds:
- H(+) (MNXM1; mnx:PROTON), H, charge 1, SMILES [H+]
- 4-(methylnitrosamino)-1-(3-pyridyl)-1-butanol (MNXM4356; chebi:82569), C10H15N3O2, charge 0, SMILES CN(CCCC(O)C1=CN=CC=C1)N=O
- O2 (MNXM735438; chebi:15379), O2, charge 0, SMILES O=O
- NADPH (MNXM738702; chebi:57783), C21H26N7O17P3, charge -4, SMILES NC(=O)C1=CN([C@@H]2O[C@H](COP(=O)([O-])OP(=O)([O-])OC[C@H]3O[C@@H](N4C=NC5=C4N=CN=C5N)[C@H](OP(=O)([O-])[O-])[C@@H]3O)[C@@H](O)[C@H]2O)C=CC1
- NADP(+) (MNXM5; chebi:58349), C21H25N7O17P3, charge -3, SMILES NC(=O)C1=CC=C[N+]([C@@H]2O[C@H](COP(=O)([O-])OP(=O)([O-])OC[C@H]3O[C@@H](N4C=NC5=C4N=CN=C5N)[C@H](OP(=O)([O-])[O-])[C@@H]3O)[C@@H](O)[C@H]2O)=C1
- 1-(Methylnitrosoamino)-4-(3-pyridinyl)-1,4-butanediol (MNXM9556; chebi:82571), C10H15N3O3, charge 0, SMILES CN(N=O)C(O)CCC(O)C1=CN=CC=C1
- H2O (WATER; mnx:WATER), H2O, charge 0, SMILES [H]O[H]
EC numbers: 1.14.14.-; 1.14.14.1 (unspecific monooxygenase)

The same reaction in each source database:
- KEGG R09424: 4-(Methylnitrosamino)-1-(3-pyridyl)-1-butanol + Oxygen + NADPH + H+ <=> 1-(Methylnitrosoamino)-4-(3-pyridinyl)-1,4-butanediol + H2O + NADP+
- ModelSEED rxn16261 (R09424): NADPH + O2 + H+ + 4-(Methylnitrosamino)-1-(3-pyridyl)-1-butanol = H2O + NADP + 1-(Methylnitrosoamino)-4-(3-pyridinyl)-1,4-butanediol
- VMH HMR_7063: O2 + h + Nicotinamide adenine dinucleotide phosphate - reduced + 4-(Methylnitrosamino)-1-(3-Pyridyl)-1-Butanol => Water + Nicotinamide adenine dinucleotide phosphate + 1-(Methylnitrosoamino)-4-(3-Pyridinyl)-1,4-Butanediol
